Inhibition of FBXW7 by USP5 to prevent FOXM1 degradation (Human)
Organism: Homo sapiens
Type: Gene Ontology causal activity model

Activities in causal order:
1. protein serine/threonine kinase activity, enabled by GSK3B [PMID 15448698]
   input: FOXM1 [PMID 26912724]
   occurs in: cytoplasm [PMID 15448698]
   part of: positive regulation of proteasomal ubiquitin-dependent protein catabolic process [PMID 19364825, PMID 22660580]
   provides input for step 2 (FBXW7 ubiquitin-like ligase-substrate adaptor activity) [PMID 15448698]
2. ubiquitin-like ligase-substrate adaptor activity, enabled by FBXW7 [PMID 15150404]
   input: FOXM1 [PMID 26912724]
   occurs in: nucleus [PMID 17558397]
   part of: proteasome-mediated ubiquitin-dependent protein catabolic process [PMID 15103331]
   provides input for step 3 (RBX1 ubiquitin protein ligase activity) [PMID 15150404]
3. ubiquitin protein ligase activity, enabled by RBX1 [PMID 11027288]
   input: FOXM1 [PMID 26912724]
   occurs in: nucleus [PMID 11027288]
   part of: proteasome-mediated ubiquitin-dependent protein catabolic process [PMID 20389280]
   directly negatively regulates (-) step 5 (FOXM1 DNA-binding transcription factor activity) [PMID 11027288]
   removes input for (-) step 4 (USP5 cysteine-type deubiquitinase activity) [PMID 11027288]
4. cysteine-type deubiquitinase activity, enabled by USP5 [PMID 24424410]
   input: FOXM1 [PMID 26912724]
   occurs in: cytoplasm [PMID 37208329]
   part of: negative regulation of ubiquitin-dependent protein catabolic process [PMID 24424410]
   directly positively regulates (+) step 5 (FOXM1 DNA-binding transcription factor activity) [PMID 24424410]
5. DNA-binding transcription factor activity, enabled by FOXM1 [PMID 10523841]
   occurs in: nucleus [GO_REF:0000033]
   part of: positive regulation of transcription by RNA polymerase II (part of regulation of mitotic cell cycle) [PMID 19160488]

Gene products: FBXW7, FOXM1, GSK3B, RBX1, USP5